MNXR173082: R00167

Reaction: Protein-L-arginine (MNXM146517) = L-Arginyl-tRNA (MNXM741231)
Not balanced or not checked.
Compounds:
- Protein-L-arginine (MNXM146517; keggC:C00613), C7H13N5O2*2, charge 0, SMILES [*]NC(=O)[C@H](CCCNC(=N)N)NC([*])=O
- L-Arginyl-tRNA (MNXM741231; seedM:cpd12036)

The same reaction in each source database:
- ModelSEED rxn15016 (R00167): L-Arginyl-tRNA = L-Arginyl-protein
